N-(4-(2-(2-propylpyridin-4-yl)thiazol-4-yl)phenyl)methanesulfonamide
Mus musculus, Comparative Toxicogenomics Database, MeSH C561240

Effects on cell and tissue processes:
- N-(4-(2-(2-propylpyridin-4-yl)thiazol-4-yl)phenyl)methanesulfonamide affects the reaction [LEP protein affects cholesterol biosynthetic process], in Serum (PMID 21561152)
- N-(4-(2-(2-propylpyridin-4-yl)thiazol-4-yl)phenyl)methanesulfonamide affects the reaction [LEP protein affects glucose catabolic process], in Serum (PMID 21561152)
- N-(4-(2-(2-propylpyridin-4-yl)thiazol-4-yl)phenyl)methanesulfonamide affects the reaction [LEP protein affects triglyceride biosynthetic process], in Liver (PMID 21561152)
